Pathway figure: Complement activation and involvement during alcoholic liver disease
Paper: Complement Factor D protects mice from ethanol-induced inflammation and liver injury. Rebecca L. McCullough, et al. Am J Physiol Gastrointest Liver Physiol. 2018 Jul 1;315(1):G66-G79. PMC6109707, Fig. 8
Candidate Homo sapiens genes, from OCR of the figure and alias matching: C1QA, C1QB, C2, TNF, AR, C5, CCL2, C4B, C5AR1, IL6, FBXO3

Caption: Complement activation and involvement during alcoholic liver disease. In mouse models of ALD, ethanol (EtOH) induces the activation of complement via complement component 1, Q subcomponent (C1q), leading to the cleavage of complement protein 3 (C3) into the anaphylatoxin fragment of C3 (C3a) and C3b. The potent anaphylatoxins C3a and C5a act on cognate receptors (C3aR and C5aR) on resident hepatic macrophages (Kupffer cells) to initiate the transcription of proinflammatory mediators. During chronic EtOH, amplification of complement via the alternative pathway is required to provide essential opsonins (C3b/iC3b/C3c) on the surface of damaged cells in the liver, facilitating clearance of debris and allowing for resolution and repair. TNF-α, tumor necrosis factor-α; IL-6, interleukin-6; MCP-1, macrophage chemoattractant protein-1; FB, complement factor B; FD, complement factor D; C4, complement protein 4; C2, complement protein 2; C4b, 2a, C3 convertase; fBb, FB activation fragment b; fBa, FB activation fragment a. Reprinted with permission, Cleveland Clinic Center for Medical Art & Photography © 2018. All Rights Reserved.
